MNXR152875: MNXR85327

Reaction: adenosylcob(III)inamide (MNXM1103715) + H2O (WATER) = 1-aminopropan-2-ol (MNXM1107675) + H(+) (MNXM1) + adenosylcob(III)yrate (MNXM877)
Mass and charge balanced.
Compounds:
- adenosylcob(III)inamide (MNXM1103715; chebi:2480), C58H84CoN16O11, charge 1, SMILES CC1=C2N3[C@H]([C@H](CC(N)=O)[C@@]2(C)CCC(=O)NC[C@@H](C)O)[C@]2(C)[N+]4=C(C(C)=C5[N+]6=C(C=C7[N+](=C1[C@@H](CCC(N)=O)C7(C)C)[Co-2]364C[C@H]1O[C@@H](N3C=NC4=C3N=CN=C4N)[C@H](O)[C@@H]1O)[C@@H](CCC(N)=O)[C@]5(C)CC(N)=O)[C@@H](CCC(N)=O)[C@]2(C)CC(N)=O
- H2O (WATER; mnx:WATER), H2O, charge 0, SMILES [H]O[H]
- 1-aminopropan-2-ol (MNXM1107675; chebi:19030), C3H9NO, charge 0, SMILES CC(O)CN
- H(+) (MNXM1; mnx:PROTON), H, charge 1, SMILES [H+]
- adenosylcob(III)yrate (MNXM877; chebi:58504), C55H76CoN15O11, charge 0, SMILES CC1=C2N3[C@H]([C@H](CC(N)=O)[C@@]2(C)CCC(=O)[O-])[C@]2(C)[N+]4=C(C(C)=C5[N+]6=C(C=C7[N+](=C1[C@@H](CCC(N)=O)C7(C)C)[Co-2]364C[C@H]1O[C@@H](N3C=NC4=C3N=CN=C4N)[C@H](O)[C@@H]1O)[C@@H](CCC(N)=O)[C@]5(C)CC(N)=O)[C@@H](CCC(N)=O)[C@]2(C)CC(N)=O
EC numbers: 3.5.1.90 (adenosylcobinamide hydrolase)

The same reaction in each source database:
- BiGG ADOCBIAH (MNXR85327): 1-Aminopropan-2-ol + Adenosyl-cobyric acid = Adenosyl cobinamide + H2O H2O
